UBE2R2 (ubiquitin-conjugating enzyme E2R 2)
Signalling relations curated in SPIKE. Organism: Homo sapiens.

- Interacts with: DTX3L (Y2H) [PMID 19549727]; RNF113B (Y2H) [PMID 19549727]; DZIP3 (Y2H) [PMID 19549727]; ARIH2 (Y2H) [PMID 19549727]; CBLC (Y2H) [PMID 19549727]